 N-acetylneuraminate:H+ symporter (Putative sialic acid transporter, nanT, UniProt C4ZSW2)

Organism: Escherichia coli BW2952

Transport
Hydrogen Ion: Periplasmic Space => Cytosol; N-Acetylneuraminic acid: Periplasmic Space => Cytosol; transporter in Inner Membrane

Function
Involved in transmembrane transport. May be a sugar-cation symporter involved in sialic acid uptake.